Organism: Klebsiella variicola (strain 342) (Klebsiella pneumoniae)

Sub-pathway: glycine from L-threonine
Step 1 of 2: L-threonine 3-dehydrogenase, gene tdh (KPK_0135), UniProt B5XTI4, EC 1.1.1.103
  L-threonine + NAD(+) = (2S)-2-amino-3-oxobutanoate + NADH + H(+) [RHEA:13161]
  Cofactors: Zn(2+)
  Location: Cytoplasm
  Function: Catalyzes the NAD(+)-dependent oxidation of L-threonine to 2-amino-3-ketobutyrate.
  Evidence for the pathway: by sequence model

Pathway: L-threonine degradation via oxydo-reductase pathway (amino-acid degradation) in Klebsiella variicola (strain 342) (Klebsiella pneumoniae).
